ZDB-PUB190228-7 ednraa and pigmentation
Organism: Danio rerio
Type: Gene Ontology causal activity model

Activities:
1. activity of ednraa [mutant phenotype: PMID 30811380]
   is causally upstream of, positive effect (+) developmental pigmentation [mutant phenotype: PMID 30811380]

Gene products: ednraa